RHEA:45804: hydroxylamine + L-glutamate + ATP = L-glutamine hydroxamate + ADP + phosphate

Participants:
- hydroxylamine: CHEBI:15429; formula H3NO, charge 0; SMILES NO
- L-glutamate [L-glutamate(1−)]: CHEBI:29985; formula C5H8NO4, charge -1; SMILES [NH3+][C@@H](CCC(=O)[O-])C(=O)[O-]
- ATP [ATP(4−)]: CHEBI:30616; formula C10H12N5O13P3, charge -4; SMILES Nc1ncnc2c1ncn2[C@@H]1O[C@H](COP(=O)([O-])OP(=O)([O-])OP(=O)([O-])[O-])[C@@H](O)[C@H]1O
- L-glutamine hydroxamate [glutamine hydroxamate zwitterion]: CHEBI:85433; formula C5H10N2O4, charge 0; SMILES [NH3+][C@@H](CCC(=O)NO)C(=O)[O-]
- ADP [ADP(3−)]: CHEBI:456216; formula C10H12N5O10P2, charge -3; SMILES Nc1ncnc2c1ncn2[C@@H]1O[C@H](COP(=O)([O-])OP(=O)([O-])[O-])[C@@H](O)[C@H]1O
- phosphate [hydrogenphosphate]: CHEBI:43474; formula HO4P, charge -2; SMILES O=P([O-])([O-])O
Reaction SMILES (left to right): NO.[NH3+][C@@H](CCC(=O)[O-])C(=O)[O-].NC1=NC=NC2=C1N=CN2[C@@H]1O[C@H](COP(=O)([O-])OP(=O)([O-])OP(=O)([O-])[O-])[C@@H](O)[C@H]1O>>[NH3+][C@@H](CCC(=O)NO)C(=O)[O-].NC1=NC=NC2=C1N=CN2[C@@H]1O[C@H](COP(=O)([O-])OP(=O)([O-])[O-])[C@@H](O)[C@H]1O.O=P([O-])([O-])O
Status: approved, chemically balanced.

Enzymes curated in Swiss-Prot (1 proteins, 1 organisms):
- Thermococcus kodakarensis (strain ATCC BAA-918 / JCM 12380 / KOD1) (Pyrococcus kodakaraensis (strain KOD1)): glnA, Glutamine synthetase (O08467; experimental; PMID:9172372)

Literature: PMID:9172372
